GDAP1: innate immunity interactions
Curated in InnateDB. Organism: Homo sapiens.

- GDAP1 interacts with EGR1 (physical association; GDAP1 dna). chromatin immunoprecipitation assay, prostate cancer cell line, PMID 19032775
- SUZ12 interacts with GDAP1 (physical association). anti bait coimmunoprecipitation, epithelial cell, prostate gland, PMID 24457600; affinity chromatography technology, PMID 24457600